Hippo signaling core components (Human).
Organism: Homo sapiens
Type: Gene Ontology causal activity model

Activities in causal order:
1. signaling adaptor activity, enabled by WWC1 [PMID 35429439]
   input: SAV1 [PMID 35429439]; LATS1 [PMID 35429439]; LATS2 [PMID 35429439]
   occurs in: cytoplasm [PMID 35429439]
   part of: hippo signaling [PMID 35429439]
   provides input for step 4 (STK3 protein serine/threonine kinase activity) [PMID 35429439]; step 3 (STK4 protein serine/threonine kinase activity) [PMID 35429439]

2. protein serine/threonine kinase activator activity, enabled by SAV1 [PMID 35429439]
   STK3 => STK4 [PMID 35429439]
   occurs in: cytoplasm [PMID 35429439]
   part of: hippo signaling [PMID 35429439]
   directly positively regulates (+) step 4 (STK3 protein serine/threonine kinase activity) [PMID 35429439]; step 3 (STK4 protein serine/threonine kinase activity) [PMID 35429439]

3. protein serine/threonine kinase activity, enabled by STK4 [PMID 35429439]
   input: LATS1 [PMID 35429439]; LATS2 [PMID 35429439]
   occurs in: cytoplasm [PMID 35429439]
   part of: hippo signaling [PMID 35429439]
   directly positively regulates (+) step 8 (LATS1 protein serine/threonine kinase activity) [PMID 35429439]; step 7 (LATS2 protein serine/threonine kinase activity) [PMID 35429439]; step 6 (MOB1B protein serine/threonine kinase activator activity) [PMID 35429439]; step 5 (MOB1A protein serine/threonine kinase activator activity) [PMID 35429439]

4. protein serine/threonine kinase activity, enabled by STK3 [PMID 15688006]
   input: LATS1 [PMID 15688006]; LATS2 [PMID 35429439]
   occurs in: cytoplasm [PMID 35429439]
   part of: hippo signaling [PMID 15688006]
   directly positively regulates (+) step 8 (LATS1 protein serine/threonine kinase activity) [PMID 15688006]; step 7 (LATS2 protein serine/threonine kinase activity) [PMID 15688006]; step 6 (MOB1B protein serine/threonine kinase activator activity) [PMID 15688006]; step 5 (MOB1A protein serine/threonine kinase activator activity) [PMID 15688006]

5. protein serine/threonine kinase activator activity, enabled by MOB1A [PMID 18328708]
   input: LATS1 [PMID 18328708]; LATS2 [PMID 18328708]
   occurs in: cytoplasm [PMID 18328708]
   part of: hippo signaling [PMID 18328708]
   directly positively regulates (+) step 8 (LATS1 protein serine/threonine kinase activity) [PMID 18328708]; step 7 (LATS2 protein serine/threonine kinase activity) [PMID 18328708]

6. protein serine/threonine kinase activator activity, enabled by MOB1B [PMID 18328708]
   input: LATS1 [PMID 18328708]; LATS2 [PMID 18328708]
   occurs in: cytoplasm [PMID 18328708]
   part of: hippo signaling [PMID 18328708]
   directly positively regulates (+) step 8 (LATS1 protein serine/threonine kinase activity) [PMID 18328708]; step 7 (LATS2 protein serine/threonine kinase activity) [PMID 18328708]

7. protein serine/threonine kinase activity, enabled by LATS2 [PMID 35429439]
   input: WWTR1 [PMID 35429439]; YAP1 [PMID 35429439]
   occurs in: cytoplasm [PMID 35429439]
   part of: hippo signaling [PMID 35429439]
   directly negatively regulates (-) step 10 (YAP1 transcription coregulator activity) [PMID 35429439]; step 9 (WWTR1 transcription coregulator activity) [PMID 35429439]

8. protein serine/threonine kinase activity, enabled by LATS1 [PMID 35429439]
   input: YAP1 [PMID 35429439]; WWTR1 [PMID 35429439]
   occurs in: cytoplasm [PMID 35429439]
   part of: hippo signaling [PMID 35429439]
   directly negatively regulates (-) step 10 (YAP1 transcription coregulator activity) [PMID 35429439]; step 9 (WWTR1 transcription coregulator activity) [PMID 35429439]

9. transcription coregulator activity, enabled by WWTR1 [PMID 19010321]
   occurs in: nucleus [PMID 19010321]
   part of: hippo signaling [PMID 35429439]

10. transcription coregulator activity, enabled by YAP1 [PMID 18158288]
   input: TEAD1 [PMID 18579750]; TEAD2 [PMID 18579750]; TEAD3 [PMID 18579750]; TEAD4 [PMID 18579750]
   occurs in: nucleus [PMID 35429439]
   part of: hippo signaling [PMID 35429439]

Gene products: LATS1, LATS2, MOB1A, MOB1B, SAV1, STK3, STK4, TEAD1, TEAD2, TEAD3, TEAD4, WWC1, WWTR1, YAP1